dgn (ZFIN:ZDB-GENE-070117-2015)
Organism: Danio rerio
Type: Gene Ontology causal activity model

Annotated activities:
- ZDB-GENE-070117-2015 acts causally upstream of or within central nervous system maturation [PMID 9007242]